Dose-Response Aligned Circuits in Signaling Systems
Dose-Response Aligned Circuits in Signaling Systems. Long Yan, et al. PLoS One. 2012;7(4):e34727. PMC3320644, F7

Left: the original mating pathway in budding yeast. Middle: the simplified pathway by coarse-graining. Right: the corresponding minimal DoRA circuits of two and three nodes in .
